Organism: Pyrobaculum neutrophilum (strain DSM 2338 / JCM 9278 / NBRC 100436 / V24Sta) (Thermoproteus neutrophilus)

Member: Geranylgeranylglyceryl phosphate synthase, gene Tneu_1677, UniProt B1YAF0, EC 2.5.1.41
  sn-glycerol 1-phosphate + (2E,6E,10E)-geranylgeranyl diphosphate = sn-3-O-(geranylgeranyl)glycerol 1-phosphate + diphosphate [RHEA:23404]
  Cofactors: Mg(2+)
  Location: Cytoplasm
  Evidence for the pathway: by sequence model
Member: Glycerol-1-phosphate dehydrogenase [NAD(P)+], gene egsA (Tneu_0711), UniProt B1YCY7, EC 1.1.1.261
  sn-glycerol 1-phosphate + NAD(+) = dihydroxyacetone phosphate + NADH + H(+) [RHEA:21412]
  sn-glycerol 1-phosphate + NADP(+) = dihydroxyacetone phosphate + NADPH + H(+) [RHEA:21416]
  Cofactors: Zn(2+)
  Location: Cytoplasm
  Function: Catalyzes the NAD(P)H-dependent reduction of dihydroxyacetonephosphate (DHAP or glycerone phosphate) to glycerol 1-phosphate (G1P). The G1P thus generated is used as the glycerophosphate backbone of phospholipids in the cellular membranes of Archaea.
  Evidence for the pathway: by sequence model

Pathway: glycerophospholipid metabolism (membrane lipid metabolism) in Pyrobaculum neutrophilum (strain DSM 2338 / JCM 9278 / NBRC 100436 / V24Sta) (Thermoproteus neutrophilus).
